Deposition of Ionizing Energy leads to Increase, DNA damage
Key event relationship 2380, AOP-Wiki
Upstream event: Deposition of Ionizing Energy
Downstream event: Increase, DNA damage

Part of:
- Deposition of ionizing energy leads to population decline via impaired meiosis (AOP 396)